# GST-like protein
KEGG ortholog K11208
Symbol: yncG

Functional classification
* KEGG Orthology (KO) > Not Included in Pathway or Brite > Unclassified: genetic information processing > Protein processing

Genes in model organisms
* Escherichia coli K-12 MG1655: yncG

Cross-references
* COG: COG0625
